Organism: Ureaplasma parvum serovar 3 (strain ATCC 700970)

Sub-pathway: UMP from uracil
Step 1 of 1: Uracil phosphoribosyltransferase, gene upp (UU116), UniProt Q9PR28, EC 2.4.2.9
  UMP + diphosphate = 5-phospho-alpha-D-ribose 1-diphosphate + uracil [RHEA:13017]
  Cofactors: Mg(2+)
  Regulation: Allosterically activated by GTP.
  Evidence for the pathway: by sequence model

Sub-pathway: UMP from uridine
Step 1 of 1: Uridine kinase, gene udk (UU332), UniProt Q9PQF9, EC 2.7.1.48
  uridine + ATP = UMP + ADP + H(+) [RHEA:16825]
  cytidine + ATP = CMP + ADP + H(+) [RHEA:24674]
  Location: Cytoplasm
  Evidence for the pathway: by sequence model

Pathway: UMP biosynthesis via salvage pathway (pyrimidine metabolism) in Ureaplasma parvum serovar 3 (strain ATCC 700970).
